Action of PGD2 in allergic inflammation
Targeting the PGD2/CRTH2/DP1 Signaling Pathway in Asthma and Allergic Disease: Current Status and Future Perspectives. Maciej Kupczyk, et al. Drugs. 2017;77(12):1281-1294. PMC5529497, F1

Mechanisms of action of PGD2 in allergic inflammation. The function of DP and CRTH2 receptors in inflammation can be regarded as antagonistic. In general, CRTH2 mediates the pro-inflammatory and pro-stimulatory effects of PDG2, while DP may limit the effect of CRTH2 activation upon exposure to PGD2. CRTH2 chemoattractant receptor-homologous molecule on T helper type 2 cells, DP D-prostanoid, FcεRI high-affinity receptor for immunoglobulin E, IL interleukin, PGD 2 prostaglandin D2. The figure was drawn by Łukasz Błażowski MD, PhD

Text mining of the figure suggests these Homo sapiens genes: SEMA6A, IL5, IL4, IL13, IL10, FCER1A, MS4A2, PTGDS, HPGDS, SPACA9, SPG21, PTGDR, TFDP1, REEP5, PTGDR2, CXCL10, CXCL11, CXCL12, CXCL13, CXCL14, CXCL9, PF4, CXCL1, CXCL2, CXCL3, CXCL5, CXCL6, CXCL8, PPBP
